EC 4.2.1.94: scytalone dehydratase (BRENDA)

Protein in Pyricularia oryzae: studied in [Wheeler 1988, Motoyama 2002, Yamada 2004]; SDH1 (P56221) [Nakasako 1998]; several different MBI-D inhibitor-sensitive and inhibitor-resistant isolates, overview [Kimura 2017]
Natural substrates and products in Pyricularia oryzae: scytalone -> 1,3,8-trihydroxynaphthalene + H2O [Wheeler 1988]; scytalone <=> 1,3,8-trihydroxynaphthalene + H2O [Kimura 2017]
Substrates and products in Pyricularia oryzae: scytalone -> 1,3,8-trihydroxynaphthalene + H2O [Yamada 2004]; comparison of scytalone dehydratase activities between scytalone dehydratase inhibitor-sensitive and inhibitor-resistant Magnaporthe oryzae isolates overview [Kimura 2017]
Inhibitors (-) in Pyricularia oryzae: 1,2,5,6-Tetrahydro-4H-pyrrolo[3,2,1-i,j]quinolin-4-one (i.e. pyroquilon) [Wheeler 1988]; 2,3,4,5,6-Pentachlorobenzyl alcohol [Wheeler 1988]; 4,5,6,7-Tetrachorophthalide (i.e. fthalide) [Wheeler 1988]; 4,5-Dihydro-4-methyltetrazolo-[1,5-a]-quinazolin-5-one [Wheeler 1988]; 4-Chloro-3-methylbenzothiazol-2[3H]-one (i.e. chlorobenthiazone) [Wheeler 1988]; 5-Methyl-1,2,4-triazolo[3,4-b]-benzothiazole (i.e. tricyclazole) [Wheeler 1988]; coumarin [Wheeler 1988]; N-Methyl-2-quinolone [Wheeler 1988]; s-Triazolo[4,3-a]-quinoline [Wheeler 1988]; carpropamide (i.e. (1RS,3SR)-2,2-dichloro-N-[(R)-1-(4-chlorophenyl)ethyl]-1-ethyl-3-methylcyclopropanecarboxamide) [Nakasako 1998]; (1RS,3RS)-2,2-dichloro-N-[(R)-1-(4-chlorophenyl)ethyl]-1-ethyl-3-methylcyclopropanecarboxamide (i.e. carpropamid) [Yamada 2004]; KTU3615A (competitive) [Yamada 2004]; KTU3615B (competitive) [Yamada 2004]; KTU3616A (competitive) [Yamada 2004]; KTU3616B (competitive) [Yamada 2004]; diclocymet (MBI-D, inhibits scytalone dehydratase) [Kimura 2017]; comparison of scytalone dehydratase activities between scytalone dehydratase inhibitor-sensitive and inhibitor-resistant Magnaporthe oryzae isolates, overview [Kimura 2017]
Ki in Pyricularia oryzae: 0.0000001 mM for KTU3616B (pH 7.0, 30°C, wild-type enzme) [Yamada 2004]; 0.000011 mM for KTU3616A (pH 7.0, 30°C, wild-type enzme) [Yamada 2004]; 0.000024 mM for KTU3615A (pH 7.0, 30°C, wild-type enzme) [Yamada 2004]
KM in Pyricularia oryzae: 0.021 mM for Scytalone (mutant enzyme V75M with His-tag) [Yamada 2004]; 0.022 mM for Scytalone (wild-type enzyme) [Yamada 2004]; 0.023 mM for Scytalone (mutant enzyme V75M without His-tag) [Yamada 2004]; 0.0443 mM for Scytalone (pH 8.0, 25°C, inhibitor-resistant enzyme) [Kimura 2017]; 0.0532 mM for Scytalone (pH 8.0, 25°C, inhibitor-sensitive enzyme) [Kimura 2017]
kcat in Pyricularia oryzae: 3-6 s-1 for Scytalone (mutant enzyme V75M with His-tag) [Yamada 2004]; 41 s-1 for Scytalone (mutant enzyme V75M without His-tag) [Yamada 2004]; 70 s-1 for Scytalone (wild-type enzyme) [Yamada 2004]; 19.6 s-1 for Scytalone (pH 8.0, 25°C, inhibitor-resistant enzyme) [Kimura 2017]; 38.2 s-1 for Scytalone (pH 8.0, 25°C, inhibitor-sensitive enzyme) [Kimura 2017]
Function in Pyricularia oryzae: malfunction (mutational acquisition of resistance to MBI-D negatively affects the pathogenicity of Magnaporthe oryzae due to decreased scytalone dehydratase activity) [Kimura 2017]; metabolism (the enzyme is involved in melanin biosynthesis) [Kimura 2017]; comparison of infection rates of inhibitor MBI-D-sensitive and MBI-D-resistant isolates [Kimura 2017]
Source tissue in Pyricularia oryzae: appressorium [Wheeler 1988]; mycelium [Kimura 2017]
Variants in Pyricularia oryzae: F162A (crystal structure) [Motoyama 2002]; V75M (inhibition of the mutant enzyme by (1RS,3RS)-2,2-dichloro-N-[(R)-1-(4-chlorophenyl)ethyl]-1-ethyl-3-methylcyclopropanecarboxamide is more than 200fold reduced in comparison with that of the wild-type, about 2fold reduced turnover number for scytalone as compared to wild-type enzyme) [Yamada 2004]; fungal isolates resistant to the melanin biosynthesis inhibitors-dehydratase (MBI-D), which inhibits scytalone dehydratase, are detected in Japan. The isolates have a single point mutation in the gene encoding scytalone dehydratase. In fitness tests, resistant isolates show reduced fitness, compared with that of sensitive isolates. Enzyme kinetics analyses of the scytalone dehydratases from MBI-D-sensitive and MBI-D-resistant isolates reveal that the activity of MBI-D-sensitive-type enzymes is approximately double that of MBI-D-resistant-type enzymes. The sensitive-type enzyme has higher scytalone dehydration activity than that of resistant-type enzyme at temperatures ranging from 15-35°C and at pHs ranging from pH 6.0-9.0. Acquisition of resistance to MBI-D negatively affects the pathogenicity of Magnaporthe oryzae due to decreased scytalone dehydratase activity [Kimura 2017]
Subunits in Pyricularia oryzae: x * 21000, calculation from nucleotide sequence [Yamada 2004]
Molecular weight in Pyricularia oryzae: 21000 Da (x * 21000, calculation from nucleotide sequence) [Yamada 2004]
pH optimum in Pyricularia oryzae: 7 (enzyme from MBI-D-sensitive strain) [Kimura 2017]; 8 (enzyme from MBI-D-resistant strain) [Kimura 2017]
pH range in Pyricularia oryzae: 6-9 (proportions of scytalone catalyzed by the enzymes from the MBI-D-sensitive and MBI-D-resistant isolates are 47.1 and 28.0%, respectively, at pH 6.0, and 69.3 and 40.4%, respectively, at pH 7.0 and 67.1 and 42.2%, respectively, at pH 8.0, and 40.4 and 27.6%, respectively, at pH 9.0) [Kimura 2017]
Temperature optimum in Pyricularia oryzae: 35 °C (MBI-D-resistant and MBI-D-sensitive isolates) [Kimura 2017]
Temperature range in Pyricularia oryzae: 10-35 °C (proportions of scytalone catalyzed by the enzymes from the MBI-D-sensitive and MBI-D-resistant isolates are 42.3 and 17.0%, respectively, at 15°C and 52.3 and 23.9%, respectively, at 20°C and 66.6 and 35.6%, respectively, at 25°C and 79.9 and 52.0%, respectively, at 30°C and 84.3 and 60.5%, respectively, at 35°C) [Kimura 2017]
Crystal structure in Pyricularia oryzae: mutant F162A [Motoyama 2002]; in complex with the tight binding inhibitor carpropamid [Nakasako 1998]
Cloning in Pyricularia oryzae: overexpression of V75M in Escherichia coli with or without an N-terminal histidine-tag [Yamada 2004]
Purification in Pyricularia oryzae: native enzyme from mycelia by ammonium sulfate fractionation, anion exchange chromatography, desalting gel filtration, and another step of different anion exchange chromatography [Kimura 2017]

Protein in Pyricularia grisea: studied in [Lundqvist 1993, Lundqvist 1994, Basarab 1999, Jordan 2000a, Jordan 2000b, Zheng 2002, Wawrzak 1999, Okimoto 2004]
Reaction and mechanism in Pyricularia grisea: scytalone = 1,3,8-trihydroxynaphthalene + H2O (syn elimination mechanism) [Basarab 1999]; scytalone = 1,3,8-trihydroxynaphthalene + H2O syn elimination through E1cb-like mechanism [Jordan 2000a]; scytalone = 1,3,8-trihydroxynaphthalene + H2O (mechanism, modeled enzyme-substrate complex) [Zheng 2002]
Natural substrates and products in Pyricularia grisea: scytalone -> 1,3,8-trihydroxynaphthalene + H2O [Lundqvist 1993, Lundqvist 1994]; scytalone <=> 1,3,8-trihydroxynaphthalene + H2O [Basarab 1999]
Substrates and products in Pyricularia grisea: 2,3-dihydro-2,5-dihydroxy-4H-benzopyran-4-one <=> 5-hydroxy-4H-benzopyran-4-one + H2O [Basarab 1999, Zheng 2002]; vermelone <=> 1,8-dihydroxynaphthalene + H2O [Basarab 1999, Zheng 2002]; deshydroxyvermelone <=> 1-naphthol + H2O [Zheng 2002]; scytalone <=> 1,3,8-trihydroxynaphthalene + H2O [Zheng 2002]; molecular dynamics simulation [Okimoto 2004]
Inhibitors (-) in Pyricularia grisea: inhibitors that display variations in the hydrophilic region of the SD binding site, kinetic data for wild type and mutant enzymes [Jordan 2000b]; N-[(2S)-1,1-diphenylpropan-2-yl]-6,7-difluoroquinazolin-4-amine [Wawrzak 1999]
KM in Pyricularia grisea: Km values and kinetic konstants of several mutants [Basarab 1999]; 15 mM for 2,3-Dihydro-2,5-dihydroxy-4H-benzopyran-4-one (25°C, pH 7.0) [Basarab 1999]; 31 mM for vermelone (25°C, pH 7.0) [Basarab 1999]; 33 mM for Scytalone (25°C, pH 7.0) [Basarab 1999]
Variants in Pyricularia grisea: kinetic data of several point mutants [Basarab 1999, Zheng 2002]; inhibitors that display variations in the hydrophilic region of the SD binding site, kinetic data for wild type and mutant enzymes [Jordan 2000b]
Subunits in Pyricularia grisea: trimer (enzyme is present in solution as a trimer, ultracentrifugation studies, crystallographic data) [Lundqvist 1993]; x * 21000, calculation from nucleotide sequence [Okimoto 2004]
Molecular weight in Pyricularia grisea: 58000-60000 Da (ultracentrifugation studies) [Lundqvist 1993]; 21000 Da (x * 21000, calculation from nucleotide sequence) [Okimoto 2004]
Crystal structure in Pyricularia grisea: in complex with an aminoquinazoline inhibitor [Wawrzak 1999]

Protein in Sclerotinia sclerotiorum: studied in [Butler 2009]; SCD1 (A7F6T4) (i.e. Whetzelinia sclerotiorum, isolated from diseased rapeseed (Brassica napus cv. Westar) in a field) [Liang 2018]
Natural substrates and products in Sclerotinia sclerotiorum: pathogenicity assays are conducted on wounded and unwounded leaves of rapeseed seedlings. All gene knockout strains cause symptoms similar to those of the wild-type with both inoculation methods [Liang 2018]; scytalone <=> 1,3,8-trihydroxynaphthalene + H2O [Liang 2018]
Substrates and products in Sclerotinia sclerotiorum: scytalone -> 1,3,8-trihydroxynaphthalene + H2O [Butler 2009]
Function in Sclerotinia sclerotiorum: evolution (phylogenetic analyses reveal that Scd1 sequences of Sclerotinia sclerotiorum and Botrytis cinerea form a monophyletic group) [Liang 2018]; malfunction (deficiency of the melanin biosynthesis genes SCD1 (encoding enzyme scytalone dehydratase) and THR1 (encoding a trihydroxynaphthalene reductase) affects sclerotial development and vegetative growth, but not pathogenicity, in Sclerotinia sclerotiorum) [Liang 2018]; metabolism (the enzyme is involved in melanin biosynthesis) [Liang 2018]; physiological function (role of the enzyme in mycelial growth, sclerotial development and fungal pathogenicity. SCD1 contributes to the initial formation of sclerotia) [Liang 2018]
Localisation in Sclerotinia sclerotiorum: cytoplasm [Butler 2009]
Source tissue in Sclerotinia sclerotiorum: mycelium (cytoplasmic extracts of fully melanized sclerotia are positive for the presence of scytalone dehydratase. Cytoplasmic extracts of hyaline nonsclerotial mycelia are negative for scytalone dehydratase activity. Cytoplasmic extracts of sclerotia that have attained full size but which have not yet melanized are also negative for scytalone dehydratase activity.) [Butler 2009]; the expression level of SCD1 is significantly (P < 0.05) higher in sclerotia than in mycelia at all developmental stages, whereas the expression in mycelia does not change between stages. SCD1 expression in sclerotia is significantly upregulated relative to that in mycelia in the matured stage [Liang 2018]; mycelium [Liang 2018]; sclerotium [Liang 2018]
Variants in Sclerotinia sclerotiorum: gene SCD1 encoding a scytalone dehydratase is disrupted by split-marker target gene replacement, protoplast transformation. Disruption of SCD1 does not change the pathogenicity of the fungus, but results in slower radial growth, less biomass, wider angled hyphal branches, impaired sclerotial development and decreased resistance to UV light. All gene knockout strains cause pathogenicity symptoms similar to those of the wild-type with both inoculation methods [Liang 2018]
Subunits in Sclerotinia sclerotiorum: a SCD1 three-dimensional structural model of the hypothetical proteins is constructed on the basis of domain homology of the deduced amino acid sequence, which primarily provides the detailed structural analysis models representing the secondary structure, oligo-state without any ligands [Liang 2018]
Cloning in Sclerotinia sclerotiorum: gene SS1G_13314, sequence comparisons, phylogenetic tree, semiquantitative RT-PCR expression analysis [Liang 2018]
Names used in Sclerotinia sclerotiorum: SCD1 [Liang 2018]; SS1G_13314 [Liang 2018]

Protein in Bipolaris oryzae: studied in [Tajima 1989, Kihara 2004]; Q7Z8L5 (diverse strains, gene CmSCD1) [Suudi 2012]
Natural substrates and products in Bipolaris oryzae: scytalone -> 1,3,8-trihydroxynaphthalene + H2O [Tajima 1989, Kihara 2004]
Specific activity in Bipolaris oryzae: 36.6 µmol/min/mg (30°C, pH 8.2) [Tajima 1989]
Function in Bipolaris oryzae: metabolism (the enzyme is involved in melanin biosynthesis) [Suudi 2012]
Source tissue in Bipolaris oryzae: mycelium [Tajima 1989]; mycelium (the SCD1 gene is expressed weakly in darkness, whereas its expression is enhanced by sunlight irradiation for 5 min) [Kihara 2004]
Subunits in Bipolaris oryzae: x * 23000, SDS-PAGE [Tajima 1989]; x * 21000, calculation from nucleotide sequence [Kihara 2004]
Molecular weight in Bipolaris oryzae: 23000 Da (x * 23000, SDS-PAGE) [Tajima 1989]; 21000 Da (x * 21000, calculation from nucleotide sequence) [Kihara 2004]
pH optimum in Bipolaris oryzae: 8.2 [Tajima 1989]
Temperature optimum in Bipolaris oryzae: 30 °C (assay at) [Tajima 1989]
Cloning in Bipolaris oryzae: gene CmSCD1, DNA and amino acid sequence determination and analysis, quantitative Taqman real-time PCR expression analysis and comparative analysis of the nucleotide sequences of CmSCD1 from Korean strains with those from the Japanese and Taiwanese strains [Suudi 2012]
Names used in Bipolaris oryzae: SCD1 [Kihara 2004]; scytalone dehydratase1 [Suudi 2012]

Protein in Phaeococcomyces sp.: studied in [Butler 1988]
Natural substrates and products in Phaeococcomyces sp.: scytalone -> 1,3,8-trihydroxynaphthalene + H2O [Butler 1988]
KM in Phaeococcomyces sp.: 2 mM for Scytalone (25°C) [Butler 1988]
Post-translational modification in Phaeococcomyces sp.: no modification (no glycoprotein) [Butler 1988]
Molecular weight in Phaeococcomyces sp.: 63000 Da (PAGE) [Butler 1988]
pH optimum in Phaeococcomyces sp.: 7.5 (maximal activity under anaerobic conditions) [Butler 1988]
pH range in Phaeococcomyces sp.: 6.5-8 (pH 6.5: about 65% of maximum activity, pH 8: about 60% of maximum activity) [Butler 1988]
Storage in Phaeococcomyces sp.: -20°C, stable for 3 months [Butler 1988]
Purification in Phaeococcomyces sp.: partial [Butler 1988]

Protein in Bipolaris maydis: Scd1 (A0SXQ9) (gene sal1) [Saitoh 2012]
Function in Bipolaris maydis: malfunction (the sal1 mutant strain shows melanin deficiency and accumulates the intermediate scytalone, it is successfully complemented by introducing the gene fragment of Cochliobolus heterostrophus) [Saitoh 2012]; metabolism (the enzyme is involved in melanin biosynthesis) [Saitoh 2012]
Cloning in Bipolaris maydis: gene sal1, DNA and amino acid sequence determination and analysis [Saitoh 2012]
Names used in Bipolaris maydis: Sal1 [Saitoh 2012]

Protein in Alternaria alternata: studied in [Tseng 2011]
Function in Alternaria alternata: metabolism (the enzyme is involved in dihydroxynaphthalene melanin biosynthetis) [Tseng 2011]
Cloning in Alternaria alternata: expression in the amelanotic entomopathogenic fungus Metarhizium anisopliae via Agrobacterium-mediated transformation. The transformant, especially under stresses, shows notably enhanced antistress capacity and virulence, in terms of germination and survival rate, infectivity, and reduced median time to death in killing diamondback moth, Plutella xylostella, larvae compared with the wild-type [Tseng 2011]
Names used in Alternaria alternata: SCD [Tseng 2011]

Protein in Sclerotinia sclerotiorum ATCC 18683 / 1980 / Ss-1: SCD1 (A7F6T4) (i.e. Whetzelinia sclerotiorum, isolated from diseased rapeseed (Brassica napus cv. Westar) in a field) [Liang 2018]
Natural substrates and products in Sclerotinia sclerotiorum ATCC 18683 / 1980 / Ss-1: pathogenicity assays are conducted on wounded and unwounded leaves of rapeseed seedlings. All gene knockout strains cause symptoms similar to those of the wild-type with both inoculation methods [Liang 2018]; scytalone <=> 1,3,8-trihydroxynaphthalene + H2O [Liang 2018]

Protein in Alternaria solani / Cladosporium cucumerinum: studied in [Butler 1988]
Natural substrates and products in Alternaria solani / Cladosporium cucumerinum: scytalone -> 1,3,8-trihydroxynaphthalene + H2O [Butler 1988]

Protein in Verticillium albo-atrum / Verticillium dahliae: not in extracts from organisms that had not yet formed melanin [Butler 1988]
Natural substrates and products in Verticillium albo-atrum / Verticillium dahliae: scytalone -> 1,3,8-trihydroxynaphthalene + H2O [Butler 1988]

Protein in no activity in yeast extracts that do not form pentaketide melanins: studied in [Butler 1988]

Protein in Alternaria alternata BCRC30501: studied in [Tseng 2011]

Protein in Bipolaris maydis HITO7711: Scd1 (A0SXQ9) (gene sal1) [Saitoh 2012]

References:
[Wheeler 1988] Wheeler, M.H.; Greenblatt, G.A. The inhibition of melanin biosynthetic reactions in Pyricularia oryzae by compounds that prevent rice blast disease (1988), Exp. Mycol., 12, 151-160.
[Tajima 1989] Tajima, S.; Kubo, Y.; Furusawa, I.; Shishiyama, J. Purification of a melanin biosynthetic enzyme converting scytalone to 1,3,8-trihydroxynaphthalene from Cochliobolus miyabeanus (1989), Exp. Mycol., 13, 69-76.
[Butler 1988] Butler, M.J.; Lazarovits, G.; Higgins, V.J.; Lachance, M.A. Partial purification and characterization of a dehydratase associated with the pentaketide melanogenesis pathway of Phaeococcomyces sp. and other fungi (1988), Exp. Mycol., 12, 367-376.
[Lundqvist 1993] Lundqvist, T.; Weber, P.C.; Hodge, C.N.; Braswell, E.H.; Rice, J.; Pierce, J. Preliminary crystallographic studies on scytalone dehydratase from Magnaporthe grisea (1993), J. Mol. Biol., 232, 999-1002.
[Lundqvist 1994] Lundqvist, T.; Rice, J.; Hodge, C.N.; Basarab, G.S.; Pierce, J.; Lindqvist, Y. Crystal structure of scytalone dehydratase - a disease determinant of the rice pathogen, Magnaporthe grisea (1994), Structure, 2, 937-944.
[Basarab 1999] Basarab, G.S.; Steffens, J.J.; Wawrzak, Z.; Schwartz, R.S.; Lundqvist, T.; Jordan, D.B. Catalytic mechanism of scytalone dehydratase: site-directed mutagenisis, kinetic isotope effects, and alternate substrates (1999), Biochemistry, 38, 6012-6024.
[Jordan 2000a] Jordan, D.B.; Zheng, Y.J.; Lockett, B.A.; Basarab, G.S. Stereochemistry of the enolization of scytalone by scytalone dehydratase (2000), Biochemistry, 39, 2276-2282.
[Jordan 2000b] Jordan, D.B.; Basarab, G.S.; Steffens, J.J.; Schwartz, R.S.; Doughty, J.G. Tight binding inhibitors of scytalone dehydratase: effects of site-directed mutations (2000), Biochemistry, 39, 8593-8602.
[Zheng 2002] Zheng, Y.J.; Basarab, G.S.; Jordan, D.B. Roles of substrate distortion and intramolecular hydrogen bonding in enzymatic catalysis by scytalone dehydratase (2002), Biochemistry, 41, 820-826.
[Motoyama 2002] Motoyama, T.; Nakasako, M.; Yamaguchi, I. Crystallization of scytalone dehydratase F162A mutant in the unligated state and a preliminary X-ray diffraction study at 37 K (2002), Acta Crystallogr. Sect. D, 58, 148-150.
[Nakasako 1998] Nakasako, M.; Motoyama, T.; Kurahashi, Y.; Yamaguchi, I. Cryogenic X-ray crystal structure analysis for the complex of scytalone dehydratase of a rice blast fungus and its tight-binding inhibitor, carpropamid: the structural basis of tight-binding inhibition (1998), Biochemistry, 37, 9931-9939.
[Wawrzak 1999] Wawrzak, Z.; Sandalova, T.; Steffens, J.J.; Basarab, G.S.; Lundqvist, T.; Lindqvist, Y.; Jordan, D.B. High-resolution structures of scytalone dehydratase-inhibitor complexes crystallized at physiological pH (1999), Proteins, 35, 425-439.
[Yamada 2004] Yamada, N.; Motoyama, T.; Nakasako, M.; Kagabu, S.; Kudo, T.; Yamaguchi, I. Enzymatic characterization of scytalone dehydratase Val75Met variant found in melanin biosynthesis dehydratase inhibitor (MBI-D) resistant strains of the rice blast fungus (2004), Biosci. Biotechnol. Biochem., 68, 615-621.
[Kihara 2004] Kihara, J.; Moriwaki, A.; Ueno, M.; Tokunaga, T.; Arase, S.; Honda, Y. Cloning, functional analysis and expression of a scytalone dehydratase gene (SCD1) involved in melanin biosynthesis of the phytopathogenic fungus Bipolaris oryzae (2004), Curr. Genet., 45, 197-204.
[Okimoto 2004] Okimoto, N.; Nakamura, T.; Suenaga, A.; Futatsugi, N.; Hirano, Y.; Yamaguchi, I.; Ebisuzaki, T. Cooperative motions of protein and hydration water molecules: molecular dynamics study of scytalone dehydratase (2004), J. Am. Chem. Soc., 126, 13132-13139.
[Butler 2009] Butler, M.J.; Gardiner, R.B.; Day, A.W. Melanin synthesis by Sclerotinia sclerotiorum (2009), Mycologia, 101, 296-304.
[Tseng 2011] Tseng, M.N.; Chung, P.C.; Tzean, S.S. Enhancing the stress tolerance and virulence of an entomopathogen by metabolic engineering of dihydroxynaphthalene melanin biosynthesis genes (2011), Appl. Environ. Microbiol., 77, 4508-4519.
[Suudi 2012] Suudi, M.; Park, J.M.; Kang, W.R.; Park, S.R.; Hwang, D.J.; Ahn, I.P. Quantification of rice brown leaf spot through Taqman real-time PCR specific to the unigene encoding Cochliobolus miyabeanus scytalone dehydratase1 involved in fungal melanin biosynthesis (2012), J. Microbiol., 50, 947-954.
[Saitoh 2012] Saitoh, Y.; Izumitsu, K.; Morita, A.; Shimizu, K.; Tanaka, C. Cloning of Sal1, a scytalone dehydratase gene involved in melanin biosynthesis in Cochliobolus heterostrophus (2012), Mycoscience, 53, 330-334.
[Kimura 2017] Kimura, N.; Fujimoto, H. Comparison of scytalone dehydratase activities between scytalone dehydratase inhibitor-sensitive and inhibitor-resistant Magnaporthe oryzae isolates (2017), J. Plant Dis. Protect., 124, 525-532 .
[Liang 2018] Liang, Y.; Xiong, W.; Steinkellner, S.; Feng, J. Deficiency of the melanin biosynthesis genes SCD1 and THR1 affects sclerotial development and vegetative growth, but not pathogenicity, in Sclerotinia sclerotiorum (2018), Mol. Plant Pathol., 19, 1444-1453 .